4-nitrophenyl sulfate
Homo sapiens, Comparative Toxicogenomics Database, MeSH C023379

4-nitrophenyl sulfate results in decreased activity of protein:
- STS (PMID 6874424)

Interactions in context:
- 4-nitrophenyl sulfate inhibits the reaction [SLC22A11 protein affects the transport of estrone sulfate] (PMID 10660625)
